EC 2.3.1.B5: unclassified polyhydroxybutyrate synthase (BRENDA)
Class: Transferases > Acyltransferases > Transferring groups other than aminoacyl groups
Synonyms: class IV PHA synthase, P(3HB) synthase, PHA synthase, PhaRCBm, PhaRCYB4, PHB synthase, PhbC, poly-3-hydroxybutyrate synthase, poly-beta-hydroxybutyrate synthase, polyhydroxybutyrate synthase, YdcS